# SERPINC1
Organism: Homo sapiens

Complexes listed under this subunit:
- F9 x2, SERPINC1 [PDB; PDB:3kcg]
- SERPINC1 x2 [PDB, hu.MAP2; PDB:1t1f, PDB:1e05, PDB:3evj, PDB:2znh, PDB:1e03, PDB:1lk6, PDB:2beh, PDB:1jvq]